MNXR95261: Acetylcholinesterase

Reaction: H(+) (MNXM1) + acetate (MNXM26) + choline (MNXM90) = acetylcholine (MNXM793) + H2O (WATER)
Mass and charge balanced.
Compounds:
- H(+) (MNXM1; mnx:PROTON), H, charge 1, SMILES [H+]
- acetate (MNXM26; chebi:30089), C2H3O2, charge -1, SMILES CC(=O)[O-]
- choline (MNXM90; chebi:15354), C5H14NO, charge 1, SMILES C[N+](C)(C)CCO
- acetylcholine (MNXM793; chebi:15355), C7H16NO2, charge 1, SMILES CC(=O)OCC[N+](C)(C)C
- H2O (WATER; mnx:WATER), H2O, charge 0, SMILES [H]O[H]
EC numbers: 3.1.1.7 (acetylcholinesterase); 3.1.1.8 (cholinesterase)

The same reaction in each source database:
- BiGG ACHEe (Acetylcholinesterase): Acetate + Choline C5H14NO + H+ = H2O H2O + Acetylcholine
- BiGG HMR_0641 (Acetylcholinesterase): Acetate + Choline C5H14NO + H+ = H2O H2O + Acetylcholine
- KEGG R01026 (acetylcholine aectylhydrolase): Acetylcholine + H2O <=> Choline + Acetate
- MetaCyc ACETYLCHOLINESTERASE-RXN: H2O + acetylcholine => H+ + acetate + choline
- Rhea 17561: acetylcholine + H2O = choline + acetate + H(+)
- SABIO-RK 1314: H2O + Acetylcholine = Acetate + Choline
- ModelSEED rxn00754 (Acetylcholine aectylhydrolase; AcCholE; R01026; acetyl.beta-methylcholinesterase; acetylcholine acetylhydrolase; acetylcholine hydrolase; acetylcholinesterase; acetylthiocholinesterase; choline esterase I; cholinesterase; true cholinesterase): H2O + Acetylcholine = Acetate + H+ + Choline
- VMH ACHEe: Water + acetylcholine => h + Acetate + Choline
- VMH HMR_0641: Water + acetylcholine => h + Acetate + Choline
